Arsenical pump membrane protein (arsB, UniProt P0AB93)

Organism: Escherichia coli K-12

Reactions it takes part in
arsenite/antimonite transporter => Arsenical pump membrane protein

Function
Involved in arsenite transmembrane transporter activity. Involved in arsenical resistance. Thought to form the channel of an arsenite pump.